Farnesol kinase (Farnesol kinase, chloroplastic, FOLK, UniProt Q67ZM7)

Organism: Arabidopsis thaliana
EC: 2.7.1.216

Function
Kinase involved in negative regulation of abscisic acid (ABA) signaling. Substrate preferrence is farnesol > geraniol > geranylgeraniol, but has no activity with farnesyl phosphate. Can use CTP > ATP > GTP = UTP as phosphoryl donor.

Reactions catalysed
Farnesol + Cytidine triphosphate => CDP + Farnesyl phosphate